Left side:
- (2E,6E)-farnesyl diphosphate [2-trans,6-trans-farnesyl diphosphate(3−)]: CHEBI:175763; formula C15H25O7P2, charge -3; SMILES CC(C)=CCC/C(C)=C/CC/C(C)=C/COP(=O)([O-])OP(=O)([O-])[O-]
Right side:
- sesquisabinene A: CHEBI:143551; formula C15H24, charge 0; SMILES C=C1CC[C@]2([C@H](C)CCC=C(C)C)C[C@H]12
- diphosphate [diphosphate(3−)]: CHEBI:33019; formula HO7P2, charge -3; SMILES O=P([O-])([O-])OP(=O)([O-])O
Reaction SMILES (left to right): CC(C)=CCC/C(C)=C/CC/C(C)=C/COP(=O)([O-])OP(=O)([O-])[O-]>>C=C1CC[C@]2([C@H](C)CCC=C(C)C)C[C@H]12.O=P([O-])([O-])OP(=O)([O-])O
Status: approved, chemically balanced.

Enzymes curated in Swiss-Prot (2 proteins, 1 organisms):
- Zea mays (Maize): TPS10, (E)-beta-farnesene synthase (Q2NM15; physiological direction left-to-right; experimental; PMID:16418295, PMID:19646721); TPS4, 7-epi-sesquithujene synthase (Q6JD73; physiological direction left-to-right; experimental; PMID:15075399, PMID:25940560)

Literature: PMID:25940560, PMID:15075399

These participants make up RHEA:60020: (2E,6E)-farnesyl diphosphate = sesquisabinene A + diphosphate
Comment: The structure of sesquisabinene A does not correspond to the structure shown in Kollner et al (2004), but personal communication with Dr. Kollner has clarified that the structure found in this reaction is correct.
